Curated chemical-gene interactions, Comparative Toxicogenomics Database
Organism: organism not stated

The compound results in decreased expression of mRNA:
- MC4R, TRH (PMID 20399831)

The compound binds to protein:
- PPARG (PMID 23959441)

The compound results in decreased activity of protein:
- SLCO1C1 (PMID 38761188)

Interactions in context:
- the compound inhibits the reaction [Triiodothyronine promotes the reaction [POLR2A protein modified form binds to THRB exon]] (PMID 24449421)
- the compound inhibits the reaction [Triiodothyronine promotes the reaction [POLR2A protein modified form binds to THRB promoter]] (PMID 24449421)
- the compound inhibits the reaction [SLCO1C1 protein results in increased uptake of Thyroxine] (PMID 38761188)
- the compound inhibits the reaction [Triiodothyronine results in increased expression of THIBZ.S mRNA] (PMID 24449421)
- the compound inhibits the reaction [Triiodothyronine results in increased expression of THRB mRNA] (PMID 24449421)

Compound: tetrabromobisphenol A (MeSH C020806)
